Organism: Homo sapiens

Regulation collected from pathway and interaction resources:
1. FYN (Tyrosine-protein kinase Fyn) activates [this gene product] [HINT, HPRD, IntAct, Lit-BM-17, SIGNOR, SPIKE, iPTMnet; PMID 16899217, 16964398, 17145710]
2. LCK (Tyrosine-protein kinase Lck) activates [this gene product] [HINT, HPRD, HPRD-phos, IntAct, Lit-BM-17, PhosphoSite, RLIMS-P, SIGNOR, SPIKE, iPTMnet; PMID 10656681, 16899217, 17145710]
3. Signalling regulators without a cited paper, each activates [this gene product]: AKT1, JAK2, MAP4K5, MAPK1, NEK4, STK38, SYK [Wang]
4. AR (Androgen receptor) regulates transcription of [this gene product] [HTRIdb; PMID 20610535]
5. hsa-let-7a targets the mRNA of [this gene product] [miRecords; PMID 19939273]
6. hsa-let-7c-3p targets the mRNA of [this gene product] [miRecords; PMID 19939273]
7. hsa-let-7c-5p targets the mRNA of [this gene product] [miRecords; PMID 19939273]
8. hsa-miR-373-3p targets the mRNA of [this gene product] [miRecords; PMID 15685193]
9. Phosphorylation at Tyr64 by FYN [SIGNOR; PMID 16899217]; LCK [HPRD, KEA, PhosphoSite, RLIMS-P, SIGNOR; PMID 16899217]
10. Binding partners, no direction known: GRB2 [HINT, HPRD, IntAct, Lit-BM-17, SPIKE; PMID 15467741, 16899217, 17145710]; KLHL12 [HPRD, SPIKE; PMID 16189514, 16713569]; MAGEA11 [HPRD, SPIKE; PMID 16189514]; MED17 [HINT, IntAct; PMID 15989967, 24882805, 33707221, 33902107, 33958484, 33961781, 35271311, 36201575]; MED22 [HINT, IntAct; PMID 24882805, 33707221, 33902107, 33958484, 33961781, 35271311, 36201575]; MED27 [HINT, IntAct; PMID 24882805, 33707221, 33958484, 33961781, 35271311, 36201575]; MED29 [HINT, IntAct; PMID 15175163, 24882805, 33707221, 33958484, 33961781, 35271311, 36201575]; MED30 [HINT, HPRD, HuRI, IntAct; PMID 33707221, 33902107, 33958484, 33961781, 35271311, 36201575, 11591653, 32296183]; MED6 [HINT, IntAct; PMID 24882805, 33961781, 35271311]; MED8 [HINT, HPRD; PMID 33961781, 35271311, 12584197]; MED9 [HINT, HPRD; PMID 14638676, 15175163, 33961781, 35271311]; NF2 [Lit-BM-17, SPIKE; PMID 15467741]; SRC [HINT, HPRD, IntAct, Lit-BM-17, SPIKE; PMID 16899217, 16964398, 17145710]; USHBP1 [HPRD, SPIKE; PMID 16189514, 16713569]

Intercellular roles and location: intracellular

Target: MED28
Identifier: Q9H204
Protein name: Mediator of RNA polymerase II transcription subunit 28